FAB1 (1-phosphatidylinositol 3-phosphate 5-kinase FAB1, P34756), Saccharomyces cerevisiae S288c

Lipid metabolism enzyme curated in SwissLipids (SLP:000000854). Curated reactions: 1.

- 1,2-dihexadecanoyl-sn-glycero-3-phospho-1D-myo-inositol-3-phosphate + ATP => H+ + 1,2-dihexadecanoyl-sn-glycero-3-phospho-1D-myo-inositol-3,5-bisphosphate + ADP [RHEA:42349]